ADP-ribosylation factor-like protein 17 (gene ARL17A, UniProt Q8IVW1, HMDBP08312, locus 17q21.31); also called ADP-ribosylation factor 7 variant

Organism: Homo sapiens
Location: Golgi apparatus
General function: Involved in GTP binding
Specific function: GTP-binding protein that functions as an allosteric activator of the cholera toxin catalytic subunit, an ADP- ribosyltransferase. Involved in protein trafficking; may modulate vesicle budding and uncoating within the Golgi apparatus
Domains: Arf (PF00025)

Associated metabolites:
Guanosine triphosphate

Gene Ontology:
Function: nucleotide binding; gtp binding; guanyl ribonucleotide binding; guanyl nucleotide binding; binding; purine nucleotide binding

References:
PMID 14702039, PMID 15489334, PMID 19608861